A lipid-related gene of Arabidopsis thaliana (LIPID MAPS Proteome Database).

Function: Carrier of the growing fatty acid chain in fatty acid biosynthesis (By similarity). May be involved in the synthesis of short and medium chain fatty acids. Accessory and non-catalytic subunit of the mitochondrial membrane respiratory chain NADH dehydrogenase (Complex I), which functions in the transfer of electrons from NADH to the respiratory chain (By similarity). {ECO:0000250}.
Pathway: Lipid metabolism; fatty acid biosynthesis.
Ptm: 4'-phosphopantetheine is transferred from CoA to a specific serine of the apo-ACP-like protein. {ECO:0000305}.
Similarity: Contains 1 acyl carrier domain. {ECO:0000305}.
Subcellular Location: Mitochondrion {ECO:0000250}.
Subunit: Complex I is composed of at least 49 different subunits.
GO process: fatty acid biosynthetic process (IEA); oxidation-reduction process (IEA)
GO component: mitochondrion (IEA); respiratory chain (IEA)
Domains: Acyl carrier protein (ACP); Acyl carrier protein-like

The entry described above is mtACP3, acyl carrier protein 3 (Arabidopsis thaliana).